# hsa-miR-1321

Organism: Homo sapiens
Source: miRTarBase
Content: experimentally tested microRNA to target interactions; genes are those of the organism named

Weak evidence from HITS-CLIP, PMID 19536157 (4):
TSPAN11, STK35, ATP6V1A, RRM2

Weak evidence from HITS-CLIP, PMID 23313552 (7):
IKBKG, BRIX1, IFNAR2, ANKFY1, MLLT1, MIDN, NEK4

Weak evidence from HITS-CLIP, PMID 23706177 (3):
CDKAL1, AGXT2, CIITA

Weak evidence from HITS-CLIP, PMID 23824327 (14):
C1QTNF6, SLC29A4, SRP19, DESI1, MORC4, OLFML2A, NKRF, GTF3C3, IPCEF1, ARSA, ARL4C, GASK1A, PTDSS2, CYLD

Weak evidence from HITS-CLIP, PMID 24906430 (1):
ITGA11

Weak evidence from PAR-CLIP, PMID 20371350 (10):
ATP6V1B1, CENPQ, HES6, LY6H, OTUD7B, RPH3A, SLC27A1, THRA, TMEM184A, TRIM67

Weak evidence from PAR-CLIP, PMID 21572407 (6):
TMEM138, PEX11B, ZNF566, TRIM44, DUSP28, DCAF7

Weak evidence from PAR-CLIP, PMID 22012620 (2):
- ACTR2 (actin related protein 2)
- RPRD2 (regulation of nuclear pre-mRNA domain containing 2)

Weak evidence from PAR-CLIP, PMID 22100165 (2):
CCND3, JUN

Weak evidence from PAR-CLIP, PMID 22291592 (3):
POFUT1, RGS6, TAGLN

Weak evidence from PAR-CLIP, PMID 23446348 (5):
- SEPTIN2 (septin 2)
- UBL4A (ubiquitin like 4A)
- POLR2F (RNA polymerase II, I and III subunit F)
- NRF1 (nuclear respiratory factor 1)
- BCL2L13 (BCL2 like 13)

Weak evidence from PAR-CLIP, PMID 23592263 (136):
- ACVR1B (activin A receptor type 1B)
- AEN (apoptosis enhancing nuclease)
- AGO2 (argonaute RISC catalytic component 2)
- AIP (AHR interacting HSP90 co-chaperone)
- AK2 (adenylate kinase 2)
- AKAP11 (A-kinase anchoring protein 11)
- AKR7A2 (aldo-keto reductase family 7 member A2)
- ALDH9A1 (aldehyde dehydrogenase 9 family member A1)
- ANKRD45 (ankyrin repeat domain 45)
- APH1A (aph-1A gamma-secretase subunit)
- ARHGAP31 (Rho GTPase activating protein 31)
- ASB16 (ankyrin repeat and SOCS box containing 16)
- ASXL1 (ASXL transcriptional regulator 1)
- ATP2A3 (ATPase sarcoplasmic/endoplasmic reticulum Ca2+ transporting 3)
- ATXN7L3 (ataxin 7 like 3)
- BARHL1 (BarH like homeobox 1)
- BTG2 (BTG anti-proliferation factor 2)
- C10orf55 (chromosome 10 putative open reading frame 55)
- C19orf47 (chromosome 19 open reading frame 47)
- C20orf96 (chromosome 20 open reading frame 96)
- CALR (calreticulin)
- CAPN15 (calpain 15)
- CCL11 (C-C motif chemokine ligand 11)
- CDK14 (cyclin dependent kinase 14)
- CES2 (carboxylesterase 2)
- CHRDL1 (chordin like 1)
- CLASP1 (cytoplasmic linker associated protein 1)
- CLSTN1 (calsyntenin 1)
- CNBP (CCHC-type zinc finger nucleic acid binding protein)
- CNOT6L (CCR4-NOT transcription complex subunit 6 like)
- CRTC2 (CREB regulated transcription coactivator 2)
- CTDSP2 (CTD small phosphatase 2)
- DDN (dendrin)
- DTHD1 (death domain containing 1)
- DUSP7 (dual specificity phosphatase 7)
- DUSP9 (dual specificity phosphatase 9)
- ENTPD7 (ectonucleoside triphosphate diphosphohydrolase 7)
- FAAH (fatty acid amide hydrolase)
- FKBP5 (FKBP prolyl isomerase 5)
- GATA6 (GATA binding protein 6)
- GCDH (glutaryl-CoA dehydrogenase)
- GLYR1 (glyoxylate reductase 1 homolog)
- GNB1L (G protein subunit beta 1 like)
- GNG3 (G protein subunit gamma 3)
- GPR107 (G protein-coupled receptor 107)
- HACE1 (HECT domain and ankyrin repeat containing E3 ubiquitin protein ligase 1)
- HDLBP (high density lipoprotein binding protein)
- HHIP (hedgehog interacting protein)
- HMGXB4 (HMG-box containing 4)
- HOXB13 (homeobox B13)
- HOXB5 (homeobox B5)
- ICOSLG (inducible T cell costimulator ligand)
- IGFBP4 (insulin like growth factor binding protein 4)
- IP6K1 (inositol hexakisphosphate kinase 1)
- IQSEC2 (IQ motif and Sec7 domain ArfGEF 2)
- KCNA5 (potassium voltage-gated channel subfamily A member 5)
- KHSRP (KH-type splicing regulatory protein)
- KIF2C (kinesin family member 2C)
- KLF13 (KLF transcription factor 13)
- KRT80 (keratin 80)
- LETMD1 (LETM1 domain containing 1)
- MAT1A (methionine adenosyltransferase 1A)
- MAT2A (methionine adenosyltransferase 2A)
- MIMS1 (mitochondrial inner membrane structural 1)
- MINK1 (misshapen like kinase 1)
- MLXIP (MLX interacting protein)
- MXRA7 (matrix remodeling associated 7)
- MYH14 (myosin heavy chain 14)
- NACC1 (nucleus accumbens associated 1)
- NAV2 (neuron navigator 2)
- NCOR2 (nuclear receptor corepressor 2)
- NFAT5 (nuclear factor of activated T cells 5)
- NFIX (nuclear factor I X)
- NGFR (nerve growth factor receptor)
- NOL10 (nucleolar protein 10)
- NRG4 (neuregulin 4)
- NTN1 (netrin 1)
- NUFIP2 (nuclear FMR1 interacting protein 2)
- PARP11 (poly(ADP-ribose) polymerase family member 11)
- PAX2 (paired box 2)
- PAX5 (paired box 5)
- PCYT1A (phosphate cytidylyltransferase 1A, choline)
- PDPR (pyruvate dehydrogenase phosphatase regulatory subunit)
- PGAM4 (phosphoglycerate mutase family member 4)
- PHB2 (prohibitin 2)
- PITPNM3 (PITPNM family member 3)
- PNPLA6 (patatin like domain 6, lysophospholipase)
- POLR2J3 (RNA polymerase II subunit J3)
- RAB7A (RAB7A, member RAS oncogene family)
- RARA (retinoic acid receptor alpha)
- REXO2 (RNA exonuclease 2)
- RNF111 (ring finger protein 111)
- RNF157 (ring finger protein 157)
- RTKN (rhotekin)
- SAMD10 (sterile alpha motif domain containing 10)
- SCD (stearoyl-CoA desaturase)
- SCO1 (synthesis of cytochrome C oxidase 1)
- SDC4 (syndecan 4)
- SESN2 (sestrin 2)
- SH3RF1 (SH3 domain containing ring finger 1)
- SH3TC2 (SH3 domain and tetratricopeptide repeats 2)
- SIX3 (SIX homeobox 3)
- SLC26A9 (solute carrier family 26 member 9)
- SLC29A1 (solute carrier family 29 member 1 (Augustine blood group))
- SLC29A2 (solute carrier family 29 member 2)
- SLC2A4 (solute carrier family 2 member 4)
- SLC30A7 (solute carrier family 30 member 7)
- SNAP23 (synaptosome associated protein 23)
- SORCS2 (sortilin related VPS10 domain containing receptor 2)
- SP2 (Sp2 transcription factor)
- SPINDOC (spindlin interactor and repressor of chromatin binding)
- SRCIN1 (SRC kinase signaling inhibitor 1)
- ST7L (suppression of tumorigenicity 7 like)
- STARD3 (StAR related lipid transfer domain containing 3)
- SUGT1 (SGT1 assembly cochaperone of MIS12 kinetochore complex)
- SUMO1 (small ubiquitin like modifier 1)
- TBC1D25 (TBC1 domain family member 25)
- THBS1 (thrombospondin 1)
- TJP3 (tight junction protein 3)
- TMPRSS5 (transmembrane serine protease 5)
- TNRC6B (trinucleotide repeat containing adaptor 6B)
- TOB2 (transducer of ERBB2, 2)
- TPM3 (tropomyosin 3)
- TTF2 (transcription termination factor 2)
- TUBB2A (tubulin beta 2A class IIa)
- UBE2S (ubiquitin conjugating enzyme E2 S)
- UPK3BL1 (uroplakin 3B like 1)
- VCL (vinculin)
- WNT3 (Wnt family member 3)
- ZBTB34 (zinc finger and BTB domain containing 34)
- ZC3HAV1L (ZC3HAV1 like)
- ZFHX3 (zinc finger homeobox 3)
- ZNF134 (zinc finger protein 134)
- ZNF34 (zinc finger protein 34)
- ZNF70 (zinc finger protein 70)
- ZNF710 (zinc finger protein 710)

Weak evidence from PAR-CLIP, PMID 23708386 (2):
UCP2, CFAP65

Weak evidence from PAR-CLIP, PMID 24398324 (5):
- MAG (myelin associated glycoprotein)
- LONRF3 (LON peptidase N-terminal domain and ring finger 3)
- ZFP36L1 (ZFP36 like 1 zinc finger CCCH-type)
- GIGYF1 (GRB10 interacting GYF protein 1)
- ZCCHC3 (zinc finger CCHC-type containing 3)

Weak evidence from PAR-CLIP, PMID 26701625 (75):
SSU72, CBX2, BBS5, RAB11B, ANKRD52, LMNB2, TRIR, HMGA1, ADGRF2P, PGAM5, NIBAN2, CBX6, DCAF11, PGAM1, RALY, HPCAL1, TMEM127, NACC2, NR1H2, BZW1, ELL, SFN, PISD, SPRY4, SRF,
MICOS10-NBL1, SFT2D2, NTSR1, POLE3, UNC93B1, PTGES2, SNX11, CLUH, ELFN2, ADGRE5, MEF2D, NHERF1, KANK2, DDA1, LRRC59, RETREG2, MSN, LSM2, PPP1R9B, CFL1, STX1A, SLC6A17, TRAF7, INAFM1, HGS,
CAPN1, AP2M1, TRAPPC10, LASP1, BCL2L1, UBE2D3, ARHGAP39, CD44, OGDH, SPEF1, SCML2, DDR1, ZNF496, SEC16A, NBL1, SH3BP1, GIPC1, CDC37, MAP2K7, PTPA, FKBP8, SENP2, GTF3C1, RNMT, PLXNA1

Weak evidence from PAR-CLIP, PMID 27292025 (12):
ADGRL1, CXCL5, GABARAP, IER5, MRRF, NBPF11, PLAGL2, PPIL6, RBSN, SOAT1, TMEM216, VSTM4
